# ERCC2 (ERCC excision repair 2, TFIIH core complex helicase subunit)

Organism: Homo sapiens
Source: PhosphoSitePlus regulatory sites

Modified sites with a known effect (1):
- T425 phosphorylation: IEPFDDRtPTIANPI | function: intracellular localization | process: cell cycle regulation | note: regulates Eg5 localization | PMID 35977011

Protein type: EC 3.6.4.12; Helicase
UniProt: P18074
